Compound: D-Glucose 6-sulfate
KEGG compound C02827

Properties:
Formula: C6H12O9S
Exact mass: 260.0202
Mol weight: 260.22

Reactions:
D-Glucose 6-sulfate + H2O <=> D-Glucose + Sulfate (R00534, EC 3.1.6.3)

Cross-references:
PubChem: 5774
ChEBI: 145436 16809
J-GLOBAL: J2.197.724A
